Chorismate biosynthesis in Tropheryma whipplei (strain Twist) (Whipple's bacillus)

Class: Metabolic intermediate biosynthesis

Sub-pathway: chorismate from D-erythrose 4-phosphate and phosphoenolpyruvate
Step 2 of 7: 3-dehydroquinate synthase, gene aroB (TWT_370), UniProt Q83GD7, EC 4.2.3.4
  7-phospho-2-dehydro-3-deoxy-D-arabino-heptonate = 3-dehydroquinate + phosphate [RHEA:21968]
  Cofactors: NAD(+), Co(2+), Zn(2+)
  Location: Cytoplasm
  Function: Catalyzes the conversion of 3-deoxy-D-arabino-heptulosonate 7-phosphate (DAHP) to dehydroquinate (DHQ).
  Evidence for the pathway: by sequence model
Step 7 of 7: Chorismate synthase, gene aroC (TWT_372), UniProt Q83GD5, EC 4.2.3.5
  5-O-(1-carboxyvinyl)-3-phosphoshikimate = chorismate + phosphate [RHEA:21020]
  Cofactors: FMNH2
  Function: Catalyzes the anti-1,4-elimination of the C-3 phosphate and the C-6 proR hydrogen from 5-enolpyruvylshikimate-3-phosphate (EPSP) to yield chorismate, which is the branch point compound that serves as the starting substrate for the three terminal pathways of aromatic amino acid biosynthesis. This reaction introduces a second double bond into the aromatic ring system.
  Evidence for the pathway: by sequence model
